Advances in Synapse Formation: Forging Connections in the Worm
Advances in Synapse Formation: Forging Connections in the Worm. Salvatore J. Cherra, et al. Wiley Interdiscip Rev Dev Biol. ;4(2):85-97. PMC4339659, F4

Upon binding to epithelial SYG-2, SYG-1 localized in the HSN signals through WVE-1 to increase actin polymerization. In an analogous pathway, in the nerve ring, secreted UNC-6 from glial cells stimulates UNC-40 expressed in AIY, which then actives a cascade of CED-5, CED-10, and MIG-10. MIG-10 interacts with ABI-1, a member of the WAVE complex that directs cytoskeletal remodeling. In the case of the HSN pathway (blue proteins), actin polymerization facilitates the recruitment of SYD-1, SYD-2, and downstream active zone proteins to the dense projection (red) through the actin-binding protein, NAB-1. The glial/nerve ring pathway (green proteins) induces actin polymerization, which is required for synaptic vesicle localization; however, actin polymerization appears to be dispensable for the recruitment of SYD-1 and SYD-2 to the active zone in this case, suggesting an alternative mechanism. Black arrows represent signaling events; white arrows represent protein complex recruitment.

Text mining of the figure suggests these Caenorhabditis elegans genes: unc-13, unc-10, elks-1, syd-1, syd-2, mig-10, ced-10, nab-1, ced-5, abl-1, wve-1, syg-1, unc-40, unc-6, syg-2
